Organism: Saccharomyces cerevisiae S288C
Source: YeastPathways SGD 22.5

Steps:
1. an acyl-CoA + sn-glycerol 3-phosphate => a 2-lysophosphatidate + coenzyme A (EC 2.3.1.15)
   enzyme: glycerol-3-phosphate 1-O-acyltransferase, encoded by SCT1 (YBL011W)
   enzyme: glycerol-3-phosphate-O-acyltransferase, encoded by GPT2 (YKR067W)
2. an acyl-CoA + a 2-lysophosphatidate => a phosphatidate + coenzyme A (EC 2.3.1.51)
   enzyme: lysophosphatidic acid acyltransferase, encoded by LOA1 (YPR139C), ICT1 (YLR099C)
   enzyme: 1-acyl-sn-gylcerol-3-phosphate acyl transferase, encoded by SLC1 (YDL052C)
3. H2O + a phosphatidate => phosphate + a 1,2-diacyl-sn-glycerol (EC 3.1.3.4)
   enzyme: phosphatidate phosphatase, encoded by APP1 (YNL094W)
   enzyme: phosphatidate phosphatase, encoded by PAH1 (YMR165C); inhibited by a 1,2-diacyl-sn-glycerol, a triacyl-sn-glycerol, a CDP-diacylglycerol; Km a phosphatidate 50 µM; evidence: experimental, PMID 2542283
   enzyme: phosphatidate phosphatase, encoded by LPP1 (YDR503C); evidence: experimental, PMID 9603941
   enzyme: phosphatidate phosphatase, encoded by DPP1 (YDR284C); inhibited by Mg2+, Mn2+, Ca2+, a 1,2-diacyl-sn-glycerol 3-diphosphate (competitive); evidence: experimental, PMID 8567632
   follows step 4
4. CTP + a 1,2-diacyl-sn-glycerol => CDP + a phosphatidate + H+ (EC 2.7.1.174)
   enzyme: diacylglycerol kinase (CTP), encoded by DGK1 (YOR311C); evidence: experimental, PMID 18458076
5. 2 1,2-diacyl-sn-glycerol <=> a triacyl-sn-glycerol + a 2-acylglycerol (EC 2.3.1)
   no enzyme is linked to this step in the database
   follows step 3
6. a phosphatidylcholine + a 1,2-diacyl-sn-glycerol => a triacyl-sn-glycerol + a 2-lysophosphatidylcholine (EC 2.3.1.158)
   enzyme: Lecithin cholesterol acyl transferase, encoded by LRO1 (YNR008W)
   enzyme: phospholipid: lyso-phosphatidylcholine acyltransferase, encoded by TAZ1 (YPR140W); evidence: experimental, PMID 15588229
   follows step 3
7. a 1,2-diacyl-sn-glycerol + an acyl-CoA => a triacyl-sn-glycerol + coenzyme A (EC 2.3.1.20)
   enzyme: acyl-CoA:diacylglycerol acyltransferase, encoded by DGA1 (YOR245C); activated by Mg2+, K+; evidence: experimental, PMID 11481333, 11741946, 11751830, 11751875, 20554061, 21321129
   follows step 3

Genes (13): SCT1, GPT2, LOA1, ICT1, SLC1, APP1, PAH1, LPP1, DPP1, DGK1, LRO1, TAZ1, DGA1

The pathway described above is: diacylglycerol and triacylglycerol biosynthesis

Identifier: TRIGLSYN-PWY
Synonyms: triglyceride biosynthesis; Kennedy pathway; TAG biosynthesis
Pathway class: Fatty Acid and Lipid Biosynthesis
Linked pathways: a phosphatidate -> superpathway of phosphatidate biosynthesis
Evidence: author statement
References: PMID 16916618
